BMS-986202
Type: synthetic organic

Targets:
tyrosine kinase 2 [TYK2] (inhibitor, inhibition; pIC50 9.7; human; PMID 33370104)
tyrosine kinase 2 [TYK2] (inhibitor, inhibition; pKi 10.7; human; PMID 33370104)